# Golodirsen Drug Metabolism (SMP0129871)

Organism: Homo sapiens
Category: Metabolite Pathway / Metabolic

## Compounds and other labels in the diagram
Amino acids; Protein